Network for the predicted DElncRNA–DEmRNA co-expression pairs potentially involved in plant–pathogen interaction (Pathway ID:ko004626)
Transcriptome Analysis of Rice Reveals the lncRNA–mRNA Regulatory Network in Response to Rice Black-Streaked Dwarf Virus Infection. Tianze Zhang, et al. Viruses. 2020 Sep;12(9):951. PMC7552052, F6

The network for the predicted DElncRNA–DEmRNA co-expression pairs potentially involved in plant–pathogen interaction (Pathway ID:ko004626). The square represents DElncRNA and the circle represents DEmRNA. Red indicates upregulation and blue indicates downregulation. The brighter image is the greater fold change. Each selected pair is with a person’s correlation coefficient > 0.95 or < −0.95. Identitiess of DElncRNAs and DEmRNAs are shown in the figure.
